Pathway: selenocysteinyl-tRNA(Sec) biosynthesis
Organism: Francisella tularensis subsp. tularensis (strain WY96-3418)

Class: Aminoacyl-tRNA biosynthesis

Sub-pathway: L-seryl-tRNA(Sec) from L-serine and tRNA(Sec)
Step 1 of 1: Serine--tRNA ligase, gene serS (FTW_1496), UniProt A4IZ69, EC 6.1.1.11
  tRNA(Ser) + L-serine + ATP = L-seryl-tRNA(Ser) + AMP + diphosphate + H(+) [RHEA:12292]
  tRNA(Sec) + L-serine + ATP = L-seryl-tRNA(Sec) + AMP + diphosphate + H(+) [RHEA:42580]
  Location: Cytoplasm
  Function: Catalyzes the attachment of serine to tRNA(Ser). Is also able to aminoacylate tRNA(Sec) with serine, to form the misacylated tRNA L-seryl-tRNA(Sec), which will be further converted into selenocysteinyl-tRNA(Sec).
  Evidence for the pathway: by sequence model
